MNXR155071: Glucuronidated Compound Transport (CDCA-3G)

Reaction: chenodeoxycholate 3-O-(beta-D-glucuronate) [side 1] = chenodeoxycholate 3-O-(beta-D-glucuronate) [side 2]
Mass and charge balanced. Transport between compartments.
Compounds:
- chenodeoxycholate 3-O-(beta-D-glucuronate) (MNXM1363620; chebi:136894), C30H46O10, charge -2, SMILES C[C@H](CCC(=O)[O-])[C@H]1CC[C@H]2[C@@H]3[C@H](O)C[C@@H]4C[C@H](O[C@@H]5O[C@H](C(=O)[O-])[C@@H](O)[C@H](O)[C@H]5O)CC[C@]4(C)[C@H]3CC[C@]12C

The same reaction in each source database:
- BiGG CDCA3Gtr (Glucuronidated Compound Transport (CDCA-3G)): Chenodeoxycholic acid-3glucuronide, CDCA-3G [endoplasmic reticulum] = Chenodeoxycholic acid-3glucuronide, CDCA-3G [cytosol]
- BiGG DM_cdca3g_c (DM cdca3g(c)): Chenodeoxycholic acid-3glucuronide, CDCA-3G [model boundary] = Chenodeoxycholic acid-3glucuronide, CDCA-3G [cytosol]
- BiGG EX_cdca3g_e (EX cdca3g(e)): Chenodeoxycholic acid-3glucuronide, CDCA-3G [model boundary] = Chenodeoxycholic acid-3glucuronide, CDCA-3G [extracellular]
